Curated chemical-gene interactions, Comparative Toxicogenomics Database
Organism: Cyprinus carpio

The compound results in increased expression of mRNA:
- CYP1A (PMID 16328624)

Compound: Polychlorinated Biphenyls (MeSH D011078)
